EC 1.14.14.9: 4-hydroxyphenylacetate 3-monooxygenase (BRENDA) (part 3 of 4)
Reaction: 4-hydroxyphenylacetate + FADH2 + O2 = 3,4-Dihydroxyphenylacetate + FAD + H2O

Specific activity:
- 120000 Da enzyme encoded by hpaB shows low hydroxylase activity which is increased in the presence of FAD and the coupling protein HpaC; Escherichia coli [Prieto 1994]
- activity is reduced by about 40% if 3-hydroxyphenylacetate is used as substrate instead of 4-hydroxyphenylacetate; Arthrobacter sp. [Blakley 1977]
- maximal in enzymes of the late log phase; Pseudomonas putida [Raju 1988]
- no functional enzyme and activity detected for mutant, wild-type shows activity only if exposed to 4-hydroxyphenylacetate; Acinetobacter sp., Pseudomonas putida [Barbour 1977a, Barbour 1977b]
- 0.026 µmol/min/mg (with 3-hydroxyphenylacetate as substrate); Escherichia coli [Cooper 1980]
- 0.028 µmol/min/mg (with 4-hydroxyphenylacetate as substrate); Escherichia coli [Cooper 1980]
- 0.14 µmol/min/mg (activity of HpaB protein in presence of NADH and HpaC protein); Escherichia coli [Galan 2000]
- 0.191 µmol/min/mg (strain W, induced by 4-hydroxyphenylacetate); Escherichia coli [Louie 2003]
- 0.231 µmol/min/mg (for 4-hydroxyphenylacetate oxidation); Escherichia coli [Xun 2000]
- 0.46 µmol/min/mg; Escherichia coli [Galan 2000]
- 197.3 µmol/min/mg; Pseudomonas putida [Fernandez-Medarde 1997]
- 200 µmol/min/mg (purified recombinant C1 component); Acinetobacter baumannii [Thotsaporn 2004]
- 201 µmol/min/mg (C1 component); Acinetobacter baumannii [Chaiyen 2001]
- 27.37 µmol/min/mg (coupled assay with reductase component HpaC and 3,4-dihydroxyphenylacetate dioxygenase, pH 8.0, 25°C); Sulfobacillus acidophilus [Guo 2019]
- 3.4 µmol/min/mg (purified enzyme); Escherichia coli [Louie 2003]
- 6.5 µmol/min/mg; Pseudomonas putida [Raju 1988]
- 8.3 µmol/min/mg (purified recombinant C2 component); Acinetobacter baumannii [Thotsaporn 2004]
- 8.89 µmol/min/mg (C2 component); Acinetobacter baumannii [Chaiyen 2001]

Function:
- metabolism (presence of reductase component HpaC, EC 1.5.1.36, is absolutely required); Sulfobacillus acidophilus [Guo 2019]

Localisation:
- membrane; Thermus thermophilus [Soulimane 2010]

Source tissue:
- culture condition:4-hydroxyphenylacetate-grown cell (enzyme induction); Escherichia coli [Louie 2003]

Variants:
- 3B-3 mutant deficient in the metabolism of 4-hydroxyphenylacetic acid are created by exposure to N-methyl-N'-nitro-N-nitrosoguanidine; Acinetobacter sp. [Barbour 1977a]
- W21, 4-hydroxyphenylacetate deficient mutant; Escherichia coli [Prieto 1993]
- changing the amino acid residues of section I of the flexible loop (mutant XS2, amino acids 207-211, GlyPheGlySerAla) into larger ones does not change the original secondary structure and the flexibility of the loop. The mutants show decreased activity towards substrates 4-coumaric acid, umbelliferone, resveratrol and naringenin. Changing the amino acid residues of section III of the flexible loop (mutant XS3, amino acids 215-217, GlyGluAsn) increases the Km values of towards p-coumaric acid and umbelliferone by 1.7fold and 1.2fold, respectively. The kcat value towards umbelliferone decreases by almost 2fold. Mutant XS4 incorporating the mutations in both XS2 and XS3 still keeps the secondary structure of the loop unchanged unchanged. In mutant XS5 the secondary structure of the loop is changed by replacing residues in section II of the loop (GlnValMet) with GlySerGly. Mutant XS5 shows reduced catalytic activity towards p-coumaric acid, umbelliferone and resveratrol. Mutant XS6 employs a loop containing mainly Gly, Ser, and Asp residues and shows the almost same specificity constant values towards p-coumaric acid and umbelliferone as wild-type; Escherichia coli [Shen 2019]
- creation of 4-hydroxyphenylacetate-negative mutants by minimal salt medium with ethylmethanesulfonate; Escherichia coli [Cooper 1980]
- hydroxylase deficient mutant P23X6 created by exposure to ethylmethane sulfonate; Pseudomonas putida [Barbour 1977b]
- mutant AG813, defective in the 4-hydroxyphenylacetate hydroxylase; Klebsiella pneumoniae [Gibello 1997]
- several mutants are created, e.g. strains with enzyme defectives for analysis of the 4-hydroxyphenylacetate pathway; Pseudomonas putida [Barbour 1981]
- H120D (mutant can form C4a-hydroperoxy-FMN, a reactive intermediate necessary for hydroxylation, but cannot hydroxylate 4-hydroxyphenylacetate); Acinetobacter baumannii [Tongsook 2011]
- H120E (mutant can form C4a-hydroperoxy-FMN, a reactive intermediate necessary for hydroxylation, but cannot hydroxylate 4-hydroxyphenylacetate); Acinetobacter baumannii [Tongsook 2011]
- H120K (catalyzes hydroxylation with efficiency comparable to that of the wild-type enzyme, the hydroxylation rate constant for H120K is 5.7 per s and the product conversion ratio is 75%, compared to values of 16 s-1 and 90% for the wild-type enzyme); Acinetobacter baumannii [Tongsook 2011]
- H120N (mutant can form C4a-hydroperoxy-FMN, a reactive intermediate necessary for hydroxylation, but cannot hydroxylate 4-hydroxyphenylacetate); Acinetobacter baumannii [Tongsook 2011]
- H120Q (mutant can form C4a-hydroperoxy-FMN, a reactive intermediate necessary for hydroxylation, but cannot hydroxylate 4-hydroxyphenylacetate); Acinetobacter baumannii [Tongsook 2011]
- H120R (mutant is able to catalyze hydroxylation); Acinetobacter baumannii [Tongsook 2011]
- H120Y (mutant can form C4a-hydroperoxy-FMN, a reactive intermediate necessary for hydroxylation, but cannot hydroxylate 4-hydroxyphenylacetate); Acinetobacter baumannii [Tongsook 2011]
- H155A (drastically decreased hydroxylase activity with substrate 3-hydroxyphenylacetate); Escherichia coli [Deng 2020]
- H396A (mutation of oxygenase component, decrease in hydroxylation efficiency. pKa value is 7.1 compared to 9.8 for wild-type); Acinetobacter baumannii [Chenprakhon 2014]
- H396N (mutation of oxygenase component, decrease in hydroxylation efficiency. pKa value is 9.3 compared to 9.8 for wild-type); Acinetobacter baumannii [Chenprakhon 2014]
- H396V (mutation of oxygenase component, decrease in hydroxylation efficiency. pKa value is 7.3 compared to 9.8 for wild-type); Acinetobacter baumannii [Chenprakhon 2014]
- I157A (complete loss of hydroxylase activity); Escherichia coli [Deng 2020]
- I157G (complete loss of hydroxylase activity); Escherichia coli [Deng 2020]
- I157S (complete loss of hydroxylase activity); Escherichia coli [Deng 2020]
- R113A (drastically decreased hydroxylase activity with substrate 3-hydroxyphenylacetate); Escherichia coli [Deng 2020]
- R263A (mutation of oxygenase component, 72% hydroxylation efficiency of phydroxyphenylacetate, 7% hydroxylation of tyramine); Acinetobacter baumannii [Chenprakhon 2017]
- R263D (mutation of oxygenase component, variant can catalyze hydroxylation of tyramine to form dopamine with the highest yield (57%) while maintaining 86% hydroxylation efficiency of phydroxyphenylacetate); Acinetobacter baumannii [Chenprakhon 2017]
- R263E (mutation of oxygenase component, 73% hydroxylation efficiency of phydroxyphenylacetate, no hydroxylation of tyramine); Acinetobacter baumannii [Chenprakhon 2017]
- R379G (contrary to wild-type, mutant is not able to grow on 3-hydroxyphenylacetic acid. Residue 379 is located in the vicinity of the 4-hydroxyphenylacetic acid binding site, and plays an important role in mediating the entrance and stable binding of substrates to the active site); Escherichia coli [Kim 2020]
- R379S (contrary to wild-type, mutant is not able to grow on 3-hydroxyphenylacetic acid); Escherichia coli [Kim 2020]
- S146A (mutation in oxygenase component C2, mutant is more effective than the wild-type in catalyzing the hydroxylation of 4-aminophenylacetate. Both variants first hydroxylate to give 3-hydroxy-4-aminophenylacetate, which is further hydroxylated to give 3,5-dihydroxy-4-aminophenylacetate); Acinetobacter baumannii [Dhammaraj 2016]
- S146A (product formation is pH-independent and constant at about 70% over a pH range of 6-10); Acinetobacter baumannii [Tongsook 2011]
- S146C (product formation decreases from about 65% at pH 6.0 to 27% at pH 10.0); Acinetobacter baumannii [Tongsook 2011]
- S171A (the mutant shows reduced activity compared to the wild type enzyme); Thermus thermophilus [Thotsaporn 2011]
- S171A/H396V (inactive); Thermus thermophilus [Thotsaporn 2011]
- S171T (the mutant shows about wild type activity); Thermus thermophilus [Thotsaporn 2011]
- S210A (drastically decreased hydroxylase activity); Escherichia coli [Deng 2020]
- S210Q (drastically decreased hydroxylase activity); Escherichia coli [Deng 2020]
- synthesis (construction of biosynthetic pathways for the production of tyrosol acetate and hydroxytyrosol acetate in Escherichia coli. Escherichia coli YeaE is the best aldehyde reductase for tyrosol accumulation. Tyrosol acetate production is achieved by overexpression of alcohol acetyltransferase ATF1 from Saccharomyces cerevisiae, and hydroxytyrosol acetate production by overexpression of 4-hydroxyphenylacetate 3-hydroxylase genes HpaBC); Escherichia coli [Guo 2021]
- V158G (complete loss of hydroxylase activity); Escherichia coli [Deng 2020]
- Y117A (drastically decreased hydroxylase activity with substrate 3-hydroxyphenylacetate); Escherichia coli [Deng 2020]

Subunits:
- HPAH is composed of two proteins: a FMN reductase C1 and an oxygenase C2; Acinetobacter baumannii [Sucharitakul 2007]
- enzyme belongs to the two-protein component class of aromatic hydroxylases, component C2 is an oxygenase, the N-terminal half of the C1 reductase has the binding site for flavin and NADH, while the C-terminal half may be responsible for 4-hydroxyphenylacetate-stimulation of NADH oxidation; Acinetobacter baumannii [Thotsaporn 2004]
- the enzyme consists of two components, an oxygenase HpaB and a reductase HpaC, structure analysis, overview; Thermus thermophilus [Kim 2007]
- the enzyme is a two-component system consisting of a NADH-dependent FMN reductase and a monooxygenase C2, that uses reduced FMN as substrate, structure analysis, overview; Acinetobacter baumannii [Alfieri 2007]
- the enzyme is a two-protein system consisting of a smaller FMN reductase component C1 and a larger oxygenase component C2, C1 exists as a mixture of isoforms; Acinetobacter baumannii [Sucharitakul 2005, Sucharitakul 2006]
- x * 18679, SDS-PAGE, enzyme is needed for activity; Escherichia coli [Prieto 1994]
- x * 35000, C1 component, SDS-PAGE, x * 47000, C2 component, SDS-PAGE; Acinetobacter baumannii [Thotsaporn 2004]
- x * 55000, SDS-PAGE; Sulfobacillus acidophilus [Guo 2019]
- x * 56269, sequence calculation, x * 56000, recombinant enzyme, SDS-PAGE; Geobacillus sp. [Hawumba 2007]
- x * 58500, SDS-PAGE; Pseudomonas aeruginosa [Furuya 2014a]
- x * 58500, SDS-PAGE, recombinant protein; Escherichia coli [Wang 2021]
- x * 58781 flavoprotein HpaA, x * 18680, coupling protein, estimation from gene sequence; Klebsiella pneumoniae [Gibello 1997, Galan 2000]
- dimer (2 * 19000 small component, 2 * 59000 large component); Escherichia coli [Chaiyen 2001]
- dimer (2 * 30750, small component); Pseudomonas putida [Chaiyen 2001]
- dimer (2 * 32500, alpha2 oligomeric structure, SDS-PAGE); Pseudomonas putida [Fernandez-Medarde 1997]
- dimer (2 * 58781, homodimer, encodes the hydroxylase); Escherichia coli [Prieto 1994]
- dimer (2 * 59000, SDS-PAGE); Escherichia coli [Prieto 1993]
- dimer (2 * x, SDS-PAGE); Pseudomonas putida [Raju 1988]
- dimer (x * 32000, small component, SDS-PAGE); Acinetobacter baumannii [Chaiyen 2001]
- monomer (1 * 38500, large component); Pseudomonas putida [Chaiyen 2001]
- tetramer (homotetramer, 4 * 50000, large component, SDS-PAGE); Acinetobacter baumannii [Chaiyen 2001]

Molecular weight:
- 120000 Da (gel filtration); Escherichia coli [Prieto 1994]
- 18679 Da (x * 18679, SDS-PAGE, enzyme is needed for activity); Escherichia coli [Prieto 1994]
- 18680 Da (x * 58781 flavoprotein HpaA, x * 18680, coupling protein, estimation from gene sequence); Klebsiella pneumoniae [Gibello 1997, Galan 2000]
- 19000 Da (2 * 19000 small component, 2 * 59000 large component); Escherichia coli [Chaiyen 2001]
- 209000 Da (component C2, gel filtration); Acinetobacter baumannii [Chaiyen 2001]
- 30750 Da (2 * 30750, small component); Pseudomonas putida [Chaiyen 2001]
- 32000 Da (x * 32000, small component, SDS-PAGE); Acinetobacter baumannii [Chaiyen 2001]
- 32500 Da (2 * 32500, alpha2 oligomeric structure, SDS-PAGE); Pseudomonas putida [Fernandez-Medarde 1997]
- 35000 Da (x * 35000, C1 component, SDS-PAGE, x * 47000, C2 component, SDS-PAGE); Acinetobacter baumannii [Thotsaporn 2004]
- 38500 Da (1 * 38500, large component); Pseudomonas putida [Chaiyen 2001]
- 47000 Da (x * 35000, C1 component, SDS-PAGE, x * 47000, C2 component, SDS-PAGE); Acinetobacter baumannii [Thotsaporn 2004]
- 50000 Da (homotetramer, 4 * 50000, large component, SDS-PAGE); Acinetobacter baumannii [Chaiyen 2001]
- 56000 Da (x * 56269, sequence calculation, x * 56000, recombinant enzyme, SDS-PAGE); Geobacillus sp. [Hawumba 2007]
- 56269 Da (x * 56269, sequence calculation, x * 56000, recombinant enzyme, SDS-PAGE); Geobacillus sp. [Hawumba 2007]
- 58500 Da (x * 58500, SDS-PAGE); Pseudomonas aeruginosa [Furuya 2014a]
- 58781 Da (2 * 58781, homodimer, encodes the hydroxylase); Escherichia coli [Prieto 1994]
- 58781 Da (x * 58781 flavoprotein HpaA, x * 18680, coupling protein, estimation from gene sequence); Klebsiella pneumoniae [Gibello 1997, Galan 2000]
- 59000 Da (2 * 19000 small component, 2 * 59000 large component); Escherichia coli [Chaiyen 2001]
- 59000 Da (2 * 59000, SDS-PAGE); Escherichia coli [Prieto 1993]
- 65000 Da (gel filtration); Pseudomonas putida [Fernandez-Medarde 1997]
- 73000 Da (component C1, gel filtration); Acinetobacter baumannii [Chaiyen 2001]
- 91000 Da (gel filtration); Pseudomonas putida [Raju 1988]

pH optimum:
- hydroxylation reaction of wildtype oxygenase component is pH-independent between pH 6 and 10; Acinetobacter baumannii [Tongsook 2011]
- in the absence of 4-hydroxyphenylacetate, the rate constant for the formation of C4a-hydroperoxy-FMN is unaffected at pH 6.2-9.9. The rate constant for the following H2O2 elimination step increases with higher pH, consistent with a pKa above 9.4. In the presence of 4-hydroxyphenylacetate, the rate constants for the formation of C4a-hydroperoxy-FMN and the ensuing hydroxylation step are not significantly affected by the pH. In contrast, the following steps of C4a-hydroxy-FMN dehydration to form oxidized FMN occur through two pathways that are dependent on the pH of the reaction. One pathway, dominant at low pH, allows the detection of a C4a-hydroxy-FMN intermediate, whereas the pathway dominant at high pH produces oxidized FMN without an apparent accumulation of the intermediate. Both pathways efficiently catalyze hydroxylation without generating significant amounts of wasteful H2O2 at pH 6.2-9.9; Acinetobacter baumannii [Ruangchan 2011]
- 7 (assay at); Escherichia coli, Acinetobacter baumannii, Thermus thermophilus [Xun 2000, Louie 2003, Sucharitakul 2005, Sucharitakul 2006, Sucharitakul 2007, Kim 2008, Ruangchan 2011]
- 7 (optimal for HpaC protein); Escherichia coli [Galan 2000]
- 7.2 (assay at); Pseudomonas putida [Adachi 1964]
- 7.5; Pseudomonas putida [Raju 1988, Fernandez-Medarde 1997, Chaiyen 2001]
- 7.5 (assay at); Arthrobacter sp., Acinetobacter baumannii [Blakley 1977, Chaiyen 2001, Thotsaporn 2004]
- 7.8 (assay at); Escherichia coli [Cooper 1980, Galan 2000]
- 8 (assay at); Escherichia coli [Prieto 1994]
- 9 (assay at); Geobacillus sp. [Hawumba 2007]

pH range:
- 5-8 (more than 80% of activity); Escherichia coli [Galan 2000]
- 6 (substrate 4-aminophenylacetate can only bind to the wild-type enzyme at pH 6.0, substrate can bind to mutant S146A at both pH 6.0 and 9.0); Acinetobacter baumannii [Dhammaraj 2016]
- 6.2-9.9 (assay range for determination of reaction kinetics of C2-FMNH with oxygen at various pH values investigated by stopped-flow and rapid quenched-flow techniques, detailed overview); Acinetobacter baumannii [Ruangchan 2011]
- 9 (substrate can bind to mutant S146A at both pH 6.0 and 9.0); Acinetobacter baumannii [Dhammaraj 2016]

Temperature optimum:
- 22 °C (assay at); Escherichia coli [Cooper 1980, Galan 2000]
- 24 °C (assay at); Escherichia coli [Xun 2000]
- 25 °C (assay at); Acinetobacter baumannii [Chaiyen 2001, Sucharitakul 2005, Sucharitakul 2006, Sucharitakul 2007]
- 28 °C (assay at); Arthrobacter sp. [Blakley 1977]
- 30 °C (assay at); Pseudomonas putida, Escherichia coli, Thermus thermophilus [Adachi 1964, Raju 1988, Prieto 1994, Louie 2003, Kim 2008]
- 40 °C; Pseudomonas putida [Fernandez-Medarde 1997]
- 45 °C; Pseudomonas putida [Raju 1988]
- 50 °C (assay at); Geobacillus sp. [Hawumba 2007]

Thermal stability:
- 4 °C (15-20 days); Pseudomonas putida [Raju 1988]

Stability:
- HpaC consists of low stability; Escherichia coli [Galan 2000]
- rather unstable in solution; Escherichia coli [Prieto 1993]
- unstable; Pseudomonas putida [Raju 1988]

Storage:
- -20°C, HpaC, small protein, very stable, no significant loss of activity during 2 months; Escherichia coli [Galan 2000]
- -20°C, stable for at least 5 months; Pseudomonas putida [Fernandez-Medarde 1997]
- 4°C, 15-20 days; Pseudomonas putida [Raju 1988]
- 4°C, 20 mM phosphate buffer, pH 8.0, concentrated with polyethylene glycol 20000; Escherichia coli [Prieto 1994]

Crystal structure:
- crystal structures of ligand-free form, a binary complex with FAD, and a ternary complex with FAD and 4-hydroxyphenylacetate, to 2.0, 1.66 and 1.66 A resolution, respectively. Binding and dissociation of flavin are accompanied by conformational changes of the loop between beta5 and beta6 and of the loop between beta8 and beta9, leading to preformation of part of the substrate-binding site Ser197 and Thr198. The latter loop further changes its conformation upon binding of 4-hydroxyphenylacetate and obstructs the active site from the bulk solvent. Arg100 is located adjacent to the putative oxygen-binding site; Thermus thermophilus [Kim 2007]
- flavin reductase component HpaC of 4-hydroxyphenylacetate 3-monooxygenase in a ternary complex with FAD and NAD+, mixing of 0.002-0.005 ml of a solution containing 25 mg/mL HpaCTt-FAD, 5 mM NADH, and 1 mM dithiothreitol with an equal volume of a reservoir solution containing 20% w/v PEG 1000, 10% w/v PEG 8000, and 10% v/v glycerol, and then equilibrating the solution against the reservoir solution, 2 days, X-ray diffraction structure determination and analysis at 1.65-3.3 A resolution; Thermus thermophilus [Kim 2008]
- HpaB in three states: a ligand-free form, a binary complex with FAD, and a ternary complex with FAD and 4-hydroxyphenylacetate, mixing of 0.004 ml of protein solution containing 5 mg/ml protein and 1 mM DTT, with an equal volume of reservoir solution containing 1.5 M ammonium sulfate, 0.1 M Tris-HCl, pH 8.5, and 25% v/v glycerol, crystals appear within a few min and grow during 1-4 days to final size, complex crystal formation by soaking of crystals in 5 mM ligand containing solutions, X-ray diffraction structure determination and analysis at 1.66-2.07 A resolution; Thermus thermophilus [Kim 2007]
- in complex with FAD, to 1.94 A resolution; Escherichia coli [Deng 2020]
- microbatch method, using 20% (W/v) PEG 400, 0.1 M sodium acetate pH 4.6 as a precipitant; Acinetobacter baumannii [Oonanant 2012]
- models of the homotetrameric C2 component in complex with oxygen and presence or absence of 4-hydroxyphenylacetate. In random-acceleration molecular dynamics simulations, substrate 4-hydroxyphenylacetate can only reach the active center after the C4a-hydroperoxyflavin derivative of FMNH- is formed, requiring uptake of O2 at the active site before 4-hydroxyphenylacetate; Acinetobacter baumannii [Pietra 2016]
- sitting drop vapour diffusion method, 10 mg/ml protein in 0.01 M Tris-HCl, pH 7.6, equilibration against 0.5 ml of reservoir solution, different mixtures, overview, 20°C, well shaped single crystals, X-ray diffraction structure determination and analysis at 1.82 A resolution; Thermus thermophilus [Soulimane 2010]
- the active site is covered by a loop of great plasticity and strong tolerance towards extensive mutagenesis, but also is flexible loop and enables the entrance and stable binding of substrates into the active site; Escherichia coli [Shen 2019]

Cloning:
- expressed in Escherichia coli BL21 Star (DE3) cells; Pseudomonas aeruginosa [Furuya 2014a]
- expressed in Escherichia coli BL21(DE3) cells; Thermus thermophilus [Thotsaporn 2011]
- expressed in Escherichia coli DH1; Escherichia coli [Prieto 1994]
- expressed in Escherichia coli DH1 and TG1; Escherichia coli [Galan 2000]
- expression in Escherichia coli; Escherichia coli, Pseudomonas aeruginosa, Sulfobacillus acidophilus [Coulombel 2011, Furuya 2014b, Guo 2019, Wang 2021]
- expression in Escherichia coli K-12; Escherichia coli [Prieto 1993]
- expression in Saccharomyces cerevisiae; Escherichia coli [Muniz-Calvo 2020]
- gene hpaB (oxygenase component), gene hbaC (reductase component), expressed in Escherichia coli; Pseudomonas aeruginosa [Liebgott 2010]
- gene hpaH, DNA and amino acid sequence determination and analysis, sequence comparisons, expression in enzyme-deficient Escherichia coli strain DH5alpha; Geobacillus sp. [Hawumba 2007]
- genes c1-hpah and c2-hpah, DNA and amino acid sequence determination and analysis, expression in Escherichia coli strain BL21(DE3), the recombinant enzyme is similarly active cmpared to the native one; Acinetobacter baumannii [Thotsaporn 2004]
- genes c1-hpah and c2-hpah, DNA and amino acid sequence determination and analysis, expression in Escherichia coli strain BL21(DE3), the recombinant enzyme is similarly active compared to the native one; Acinetobacter baumannii [Thotsaporn 2004]
- HpaA and HpaH are expressed in Escherichia coli W-21, CC118 and YS1 as well as Klebsiella pneumonia mutant strain AG813; Klebsiella pneumoniae [Gibello 1997]
- hpaB gene is expressed in Escherichia coli BL21(DE3); Escherichia coli [Xun 2000]

References:
[Blakley 1977] Blakley, E.R. The catabolism of L-tyrosine by an Arthrobacter sp. (1977), Can. J. Microbiol., 23, 1128-1139.
[Cooper 1980] Cooper, R.A.; Skinner, M.A. Catabolism of 3- and 4-hydroxyphenylacetate by the 3,4-dihydroxyphenylacetate pathway in Escherichia coli (1980), J. Bacteriol., 143, 302-306.
[Barbour 1981] Barbour, M.G.; Bayly, R.C. Control of meta-cleavage degradation of 4-hydroxyphenylacetate in Pseudomonas putida (1981), J. Bacteriol., 147, 844-850.
[Adachi 1964] Adachi, K.; Takeda, Y.; Senoh, S.; Kita, H. Metabolism of p-hydroxyphenylacetic acid in Pseudomonas ovalis (1964), Biochim. Biophys. Acta, 93, 483-493.
[Raju 1988] Raju, S.G.; Kamath, A.V.; Vaidyanathan, C.S. Purification and properties of 4-hydroxyphenylacetic acid 3-hydroxylase from Pseudomonas putida (1988), Biochem. Biophys. Res. Commun., 154, 537-543.
[Barbour 1977a] Barbour, M.G.; Bayly, R.C. Regulation of the 4-hydroxyphenylacetic acid meta-cleavage pathway in an Acinetobacter sp (1977), Biochem. Biophys. Res. Commun., 79, 663-670.
[Barbour 1977b] Barbour, M.G.; Bayly, R.C. Regulation of the meta-cleavage of 4-hydroxyphenylacetic acid by Pseudomonas putida (1977), Biochem. Biophys. Res. Commun., 76, 565-571.
[Prieto 1994] Prieto, M.A.; Garcia, J.L. Molecular characterization of 4-hydroxyphenylacetate 3-hydroxylase of Escherichia coli. A two-protein component enzyme (1994), J. Biol. Chem., 269, 22823-22829.
[Prieto 1993] Prieto, M.A.; Perez-Aranda, A.; Garcia, J.L. Characterization of an Escherichia coli aromatic hydroxylase with a broad substrate range (1993), J. Bacteriol., 175, 2162-2167.
[Fernandez-Medarde 1997] Fernandez-Medarde, A.; Luengo, J.M. Purification and characterization of the 4-hydroxyphenylacetic acid-3-hydroxylase from Pseudomonas putida U (1997), FEMS Microbiol. Lett., 157, 47-53.
[Xun 2000] Xun, L.; Sandvik, E.R. Characterization of 4-hydroxyphenylacetate 3-hydroxylase (HpaB) of Escherichia coli as a reduced flavin adenine dinucleotide-utilizing monooxygenase (2000), Appl. Environ. Microbiol., 66, 481-486.
[Gibello 1997] Gibello, A.; Suarez, M.; Allende, J.L.; Martin, M. Molecular cloning and analysis of the genes encoding the 4-hydroxyphenylacetate hydroxylase from Klebsiella pneumoniae (1997), Arch. Microbiol., 167, 160-166.
[Galan 2000] Galan, B.; Diaz, E.; Prieto, M.A.; Garcia, J.L. Functional analysis of the small component of the 4-hydroxyphenylacetate 3-monooxygenase of Escherichia coli W: a prototype of a new flavin:NAD(P)H reductase subfamily (2000), J. Bacteriol., 182, 627-636.
[Chaiyen 2001] Chaiyen, P.; Suadee, C.; Wilairat, P. A novel two-protein component flavoprotein hydroxylase. p-Hydroxyphenylacetate hydroxylase from Acinetobacter baumannii (2001), Eur. J. Biochem., 268, 5550-5561.
[Louie 2003] Louie, T.M.; Xie, X.S.; Xun, L. Coordinated production and utilization of FADH2 by NAD(P)H-flavin oxidoreductase and 4-hydroxyphenylacetate 3-monooxygenase (2003), Biochemistry, 42, 7509-7517.
[Thotsaporn 2004] Thotsaporn, K.; Sucharitakul, J.; Wongratana, J.; Suadee, C.; Chaiyen, P. Cloning and expression of p-hydroxyphenylacetate 3-hydroxylase from Acinetobacter baumannii: evidence of the divergence of enzymes in the class of two-protein component aromatic hydroxylases (2004), Biochim. Biophys. Acta, 1680, 60-66.
[Sucharitakul 2005] Sucharitakul, J.; Chaiyen, P.; Entsch, B.; Ballou, D.P. The reductase of p-hydroxyphenylacetate 3-hydroxylase from Acinetobacter baumannii requires p-hydroxyphenylacetate for effective catalysis (2005), Biochemistry, 44, 10434-10442.
[Sucharitakul 2006] Sucharitakul, J.; Chaiyen, P.; Entsch, B.; Ballou, D.P. Kinetic mechanisms of the oxygenase from a two-component enzyme, p-hydroxyphenylacetate 3-hydroxylase from Acinetobacter baumannii (2006), J. Biol. Chem., 281, 17044-17053.
[Sucharitakul 2007] Sucharitakul, J.; Phongsak, T.; Entsch, B.; Svasti, J.; Chaiyen, P.; Ballou, D.P. Kinetics of a two-component p-hydroxyphenylacetate hydroxylase explain how reduced flavin is transferred from the reductase to the oxygenase (2007), Biochemistry, 46, 8611-8623.
[Hawumba 2007] Hawumba, J.F.; Broezel, V.S.; Theron, J. Cloning and characterization of a 4-hydroxyphenylacetate 3-hydroxylase from the thermophile Geobacillus sp. PA-9 (2007), Curr. Microbiol., 55, 480-484.
[Kim 2007] Kim, S.H.; Hisano, T.; Takeda, K.; Iwasaki, W.; Ebihara, A.; Miki, K. Crystal structure of the oxygenase component (HpaB) of the 4-hydroxyphenylacetate 3-monooxygenase from Thermus thermophilus HB8 (2007), J. Biol. Chem., 282, 33107-33117.
[Alfieri 2007] Alfieri, A.; Fersini, F.; Ruangchan, N.; Prongjit, M.; Chaiyen, P.; Mattevi, A. Structure of the monooxygenase component of a two-component flavoprotein monooxygenase (2007), Proc. Natl. Acad. Sci. USA, 104, 1177-1182.
[Kim 2008] Kim, S.H.; Hisano, T.; Iwasaki, W.; Ebihara, A.; Miki, K. Crystal structure of the flavin reductase component (HpaC) of 4-hydroxyphenylacetate 3-monooxygenase from Thermus thermophilus HB8: Structural basis for the flavin affinity (2008), Proteins, 70, 718-730.
[Liebgott 2010] Liebgott, P.P.; Amouric, A.; Comte, A.; Tholozan, J.L.; Lorquin, J. Hydroxytyrosol from tyrosol using hydroxyphenylacetic acid-induced bacterial cultures and evidence of the role of 4-HPA 3-hydroxylase (2010), Res. Microbiol., 160, 757-766.
[Soulimane 2010] Soulimane, T.; OKane, S.R.; Kolaj, O. Isolation and purification of Thermus thermophilus HpaB by a crystallization approach (2010), Acta Crystallogr. Sect. F, 66, 352-356.
[Ruangchan 2011] Ruangchan, N.; Tongsook, C.; Sucharitakul, J.; Chaiyen, P. pH-Dependent studies reveal an efficient hydroxylation mechanism of the oxygenase component of p-hydroxyphenylacetate 3-hydroxylase (2011), J. Biol. Chem., 286, 223-233.
[Coulombel 2011] Coulombel, L.; Nolan, L.C.; Nikodinovic, J.; Doyle, E.M.; OConnor, K.E. Biotransformation of 4-halophenols to 4-halocatechols using Escherichia coli expressing 4-hydroxyphenylacetate 3-hydroxylase (2011), Appl. Microbiol. Biotechnol., 89, 1867-1875.
[Tongsook 2011] Tongsook, C.; Sucharitakul, J.; Thotsaporn, K.; Chaiyen, P. Interactions with the substrate phenolic group are essential for hydroxylation by the oxygenase component of p-hydroxyphenylacetate 3-hydroxylase (2011), J. Biol. Chem., 286, 44491-44502.
[Oonanant 2012] Oonanant, W.; Sucharitakul, J.; Chaiyen, P.; Yuvaniyama, J. Crystallization and preliminary X-ray analysis of the reductase component of p-hydroxyphenylacetate 3-hydroxylase from Acinetobacter baumannii (2012), Acta Crystallogr. Sect. F, 68, 720-723.
[Furuya 2014a] Furuya, T.; Kino, K. Catalytic activity of the two-component flavin-dependent monooxygenase from Pseudomonas aeruginosa toward cinnamic acid derivatives (2014), Appl. Microbiol. Biotechnol., 98, 1145-1154.
[Thotsaporn 2011] Thotsaporn, K.; Chenprakhon, P.; Sucharitakul, J.; Mattevi, A.; Chaiyen, P. Stabilization of C4a-hydroperoxyflavin in a two-component flavin-dependent monooxygenase is achieved through interactions at flavin N5 and C4a atoms (2011), J. Biol. Chem., 286, 28170-28180.
[Dhammaraj 2016] Dhammaraj, T.; Pinthong, C.; Visitsatthawong, S.; Tongsook, C.; Surawatanawong, P.; Chaiyen, P. A single-site mutation at Ser146 expands the reactivity of the oxygenase component of p-hydroxyphenylacetate 3-hydroxylase (2016), ACS Chem. Biol., 11, 2889-2896 .
[Furuya 2014b] Furuya, T.; Kino, K. Catalytic activity of the two-component flavin-dependent monooxygenase from Pseudomonas aeruginosa toward cinnamic acid derivatives (2014), Appl. Microbiol. Biotechnol., 98, 1145-1154 .
[Chenprakhon 2017] Chenprakhon, P.; Dhammaraj, T.; Chantiwas, R.; Chaiyen, P. Hydroxylation of 4-hydroxyphenylethylamine derivatives by R263 variants of the oxygenase component of p-hydroxyphenylacetate-3-hydroxylase (2017), Arch. Biochem. Biophys., 620, 1-11 .
[Chenprakhon 2014] Chenprakhon, P.; Trisrivirat, D.; Thotsaporn, K.; Sucharitakul, J.; Chaiyen, P. Control of C4a-hydroperoxyflavin protonation in the oxygenase component of p-hydroxyphenylacetate-3-hydroxylase (2014), Biochemistry, 53, 4084-4086 .
[Pietra 2016] Pietra, F. Unveiling the pathways of dioxygen through the C2 component of the environmentally relevant monooxygenase p-hydroxyphenylacetate hydroxylase from Acinetobacter baumannii A molecular dynamics investigation (2016), Chem. Biodivers., 13, 954-960 .
[Guo 2019] Guo, W.; Zhou, W.; Zhou, H.; Chen, X. Characterization of enzymatic properties of two novel enzymes, 3,4-dihydroxyphenylacetate dioxygenase and 4-hydroxyphenylacetate 3-hydroxylase, from Sulfobacillus acidophilus TPY (2019), BMC Microbiol., 19, 40 .
[Kim 2020] Kim, H.; Kim, S.; Kim, D.; Yoon, S.H. A single amino acid substitution in aromatic hydroxylase (HpaB) of Escherichia coli alters substrate specificity of the structural isomers of hydroxyphenylacetate (2020), BMC Microbiol., 20, 109 .
[Deng 2020] Deng, Y.; Faivre, B.; Back, O.; Lombard, M.; Pecqueur, L.; Fontecave, M. Structural and functional characterization of 4-hydroxyphenylacetate 3-hydroxylase from Escherichia coli (2020), ChemBioChem, 21, 163-170 .
[Guo 2021] Guo, D.; Fu, X.; Sun, Y.; Li, X.; Pan, H. De novo biosynthesis of tyrosol acetate and hydroxytyrosol acetate from glucose in engineered Escherichia coli (2021), Enzyme Microb. Technol., 150, 109886 .
[Muniz-Calvo 2020] Muniz-Calvo, S.; Bisquert, R.; Puig, S.; Guillamon, J.M. Overproduction of hydroxytyrosol in Saccharomyces cerevisiae by heterologous overexpression of the Escherichia coli 4-hydroxyphenylacetate 3-monooxygenase (2020), Food Chem., 308, 125646 .
[Wang 2021] Wang, L.; Ma, X.; Ruan, H.; Chen, Y.; Gao, L.; Lei, T.; Li, Y.; Gui, L.; Guo, L.; Xia, T.; Wang, Y. Optimization of the biosynthesis of B-ring ortho-hydroxylated flavonoids using the 4-hydroxyphenylacetate 3-hydroxylase complex (HpaBC) of Escherichia coli (2021), Molecules, 26, 2919 .
[Shen 2019] Shen, X.; Zhou, D.; Lin, Y.; Wang, J.; Gao, S.; Kandavelu, P.; Zhang, H.; Zhang, R.; Wang, B.C.; Rose, J.; Yuan, Q.; Yan, Y. Structural insights into catalytic versatility of the flavin-dependent hydroxylase (HpaB) from Escherichia coli (2019), Sci. Rep., 9, 7087 .